MNXR111166: R07545

Reaction: Hydroxychlorobactene glucoside ester = Hydroxychlorobactene glucoside
Not balanced or not checked.
Compounds:
- Hydroxychlorobactene glucoside ester (MNXM11840; chebi:80175), C47H63O7*, charge 0, SMILES [*]C(=O)OC[C@H]1O[C@@H](OC(C)(C)CCC/C(C)=C/C=C/C(C)=C/C=C/C(C)=C/C=C/C=C(C)/C=C/C=C(C)/C=C/C2=C(C)C(C)=CC=C2C)[C@H](O)[C@@H](O)[C@@H]1O
- Hydroxychlorobactene glucoside (MNXM65410; chebi:80172), C46H64O6, charge 0, SMILES CC1=CC=C(C)C(/C=C/C(C)=C/C=C/C(C)=C/C=C/C=C(C)/C=C/C=C(C)/C=C/C=C(\C)CCCC(C)(C)O[C@@H]2O[C@H](CO)[C@@H](O)[C@H](O)[C@H]2O)=C1C

The same reaction in each source database:
- KEGG R07545: Hydroxychlorobactene glucoside <=> Hydroxychlorobactene glucoside ester
- ModelSEED rxn07376 (R07545): Hydroxychlorobactene glucoside = Hydroxychlorobactene glucoside ester
